Pathway figure: Pathway-based connections among gene signatures significantly perturbed by DA in U1 latent cells
Paper: A Single-Cell Perspective on the Effects of Dopamine in the Regulation of HIV Latency Phenotypes in a Myeloid Cell Model. Liana V. Basova, et al. Viruses. 2025 Jul;17(7). PMC12299422, F8
Automatic matches of the figure's words to Homo sapiens gene names (unchecked): RPL7A, RPL11, RPL5, RPL10, FAU, RPL26, RPS7, RPL35A, RPS27A, RPL13, RPS4X, RPL14, RPL18, RPL12, RPS17, RPL19, RPS10, RPS14, RPS12, RPL28, RPS18, RPS13, RPL32, RPS15A, RPL29, RPS3A, RPS6, RPL8, RPS3, RPS2, RPS23, EIF3K, RPS5, RPS8, SKP1, ODC1, CDC27, OAZ1, AURKAIP1, CKS1B, F3

Caption: Pathway-based connections among gene signatures significantly perturbed by DA in U1 latent cells. Pathway-based gene networks identified in: (A,C) Clusters 2 and 10 that characterize U1 latent cells, in comparison to (B,D) Clusters 3 and 6 that characterized DA-treated cells exhibiting latency reversal. The most significant pathway annotations were (A,B) ribosomal control of transcription (Benjamini, p = 3.9 × 10−58) and (C,D) proteasome (Benjamini, p = 4.4 × 10−8). Colors indicate upregulation (shades of red) and downregulation (shades of blue). Blue connectors indicate links through pathway
